20alpha-hydroxysteroid dehydrogenase
KEGG ortholog K05295
EC: 1.1.1.149

## Reactions catalysed
  20alpha-Hydroxy-4-pregnen-3-one + NAD+ <=> Progesterone + NADH + H+ (R02207)
  20alpha-Hydroxy-4-pregnen-3-one + NADP+ <=> Progesterone + NADPH + H+ (R02209)
  17alpha,20alpha-Dihydroxypregn-4-en-3-one + NADP+ <=> 17alpha-Hydroxyprogesterone + NADPH + H+ (R03325)
  5alpha-Pregnan-20alpha-ol-3-one + NADP+ <=> 5alpha-Pregnane-3,20-dione + NADPH + H+ (R08958)
  5alpha-Pregnane-3alpha,20alpha-diol + NADP+ <=> Allopregnanolone + NADPH + H+ (R08959)

## Pathways
  Steroid hormone biosynthesis (map00140)
  Metabolic pathways (map01100)

## Functional classification
  Enzymes > 1. Oxidoreductases > 1.1  Acting on the CH-OH group of donors > 1.1.1  With NAD+ or NADP+ as acceptor > 1.1.1.149  20alpha-hydroxysteroid dehydrogenase

## Genes in model organisms
  Mus musculus (house mouse): Akr1c18
  Rattus norvegicus (rat): Akr1c3

## Cross-references
  GO: 0047006

## References
  Mao J et al. Isolation and characterization of a rat luteal cDNA encoding 20 alpha-hydroxysteroid dehydrogenase. Biochem Biophys Res Commun 201:1289-95 (1994) PMID:8024573
